# Oxct1, 3-oxoacid CoA transferase 1 (Mus musculus)

Lipid-related gene in the LIPID MAPS Proteome Database (LMP002856). Gene ID 67041. UniProt Q9D0K2.

Synonyms: 2610008O03Rik; Oxct; Oxct2a; Scot-s
Map Location: 15 A1 15
EC Number: 2.8.3.5
Catalytic Activity: Succinyl-CoA + a 3-oxo acid = succinate + a 3- oxoacyl-CoA. {ECO:0000255 PROSITE-ProRule:PRU10034}.
Function: Key enzyme for ketone body catabolism. Transfers the CoA moiety from succinate to acetoacetate. Formation of the enzyme-CoA intermediate proceeds via an unstable anhydride species formed between the carboxylate groups of the enzyme and substrate (By similarity). {ECO:0000250}.
Pathway: Ketone metabolism; succinyl-CoA degradation; acetoacetyl- CoA from succinyl-CoA: step 1/1.
Similarity: Belongs to the 3-oxoacid CoA-transferase family. {ECO:0000305}.
Subcellular Location: Mitochondrion matrix {ECO:0000250}.
Subunit: Homodimer. {ECO:0000250}.
KEGG pathways: Butanoate metabolism; Valine, leucine and isoleucine degradation
Reactome pathways: Utilization of Ketone Bodies
GO function: 3-oxoacid CoA-transferase activity (IDA)
GO process: adipose tissue development (IEA); brain development (IEA); cellular ketone body metabolic process (IDA); cellular response to acid chemical (IEA); cellular response to glucose stimulus (IEA); heart development (IEA); ketone body catabolic process (IMP); ketone catabolic process (IMP); positive regulation of insulin secretion (IEA); response to activity (IEA); response to drug (IEA); response to ethanol (IEA); response to hormone (IEA); response to nutrient (IEA); response to starvation (IEA)
GO component: mitochondrion (IDA)
Domains: 3-oxoacid CoA-transferase, subunit A; 3-oxoacid CoA-transferase, subunit B; 3-oxoacid_CoA-transferase; Coenzyme A transferase active site; Coenzyme A transferase binding site; Coenzyme A transferase family I